Regulon: IscR regulon
Organism: Burkholderia vietnamiensis G4
Source: RegPrecise 3
Regulator type: Transcription factor
Regulation mode: activator (repressor)
Size: 8 genes in 1 operons
Method: comparative genomics reconstruction; positions are relative to the first gene's start codon
Biological process: Iron-sulfur cluster biogenesis
Effector: Iron-sulfur cluster redox state
Regulator family: Rrf2
Regulator locus tag: Bcep1808_2206
Regulog: IscR - Burkholderia

Regulated operons:
Operon iscR-iscS-iscU-iscA-hscB-hscA-fdx-yfhJ
  Sites: ATACTTGACTAAAAACGTCAAATAT at -69 (score 7.5); ATACTTGACCAAAATCGTCAAGATT at -42 (score 7.8)
  iscR (Bcep1808_2206): Iron-sulfur cluster regulator IscR
  iscS (Bcep1808_2205): Cysteine desulfurase (EC 2.8.1.7), IscS subfamily
  iscU (Bcep1808_2204): Iron-sulfur cluster assembly scaffold protein IscU
  iscA (Bcep1808_2203): Iron binding protein IscA for iron-sulfur cluster assembly
  hscB (Bcep1808_2202): Chaperone protein HscB
  hscA (Bcep1808_2201): Chaperone protein HscA
  fdx (Bcep1808_2200): Ferredoxin, 2Fe-2S type, ISC system
  yfhJ (Bcep1808_2199): putative Fe-S cluster assembly protein
